SBML model, repository wikipathways/SARS-CoV-2-WikiPathways: WP4880
Converted automatically from a diagram. The converter did not recognize some arrows, so a reaction below may stand for an inhibition or another kind of link.

Publication: PMID 31226023

Figure 8 of review. The induction of Type I interferons and signaling leading to the innate immune response during SARS-COV-2 infection. TLR7 MYD88-dependent signaling is inhibited at multiple steps by the SARS-CoV Papain-Like Protease (PLpro) domain of nsp3 (red oval). The signaling pathway is critical to induction of type I interferons (INF-I) via IRF3, AP-1 and NFkB transcription factors. INF-I triggers the JAK/STAT pathway leading to the induction of interferon-stimulated genes (ISGs), such as OAS and PKR, which go one to conduct the innate immune response. TREML4 has been shown to be necessary for MYD88 recruitment by TLR7 and STAT1 participation. The inhibition of SARS-CoV-2 PLpro by GRL0617 is proposed based on Ratia, et al. 2008 and 100% sequence identity between SARS-CoV and SARS-CoV-2 across all 13 residues of PLpro involved in binding GRL0617 (82.9% identity across 316 amino acids) as determined by the alignment of RefSeq YP_009725299.1 and PDB 3E9S (https://alexanderpico.github.io/SARS-CoV-2_Alignments/#Nsp3_PLpro_domain). The antimicrobial agent, azithromycin, is in clinical trials as COVID-19 therapy in combination with hydroxychloroquine (Gautret 2020) has been shown to modulate inflammation by inhibiting the activation of many of these same transcription factors. Figure 8 of review.
[TBAR:ba761] Invalid interaction type. [TRANSCRIPTION_TRANSLATION:id619b1996] Invalid interaction type. [TBAR:dca81] Invalid interaction type. [TBAR:ff758] Invalid interaction type. [STIMULATION:id8f5bbbe4] Invalid interaction type. [STIMULATION:id82ecd04c] Invalid interaction type. [TBAR:id72e167d2] Invalid interaction type. [STIMULATION:c6c90] Invalid interaction type. [TRANSCRIPTION_TRANSLATION:dabfe] Invalid interaction type. [TBAR:de0a5] Invalid interaction type. [TRANSCRIPTION_TRANSLATION:aa450] Invalid interaction type. [STIMULATION:ff46e] Invalid interaction type. [STIMULATION:idd054dc88] Invalid interaction type. [STIMULATION:ida2f990b7] Invalid interaction type. [STIMULATION:c3ed8] Invalid interaction type. [STIMULATION:ef27c] Invalid interaction type. [TRANSCRIPTION_TRANSLATION:bc446] Invalid interaction type. [STIMULATION:id7c297d34] Invalid interaction type. [STIMULATION:id38b9357c] Invalid interaction type. [TRANSCRIPTION_TRANSLATION:c04cc] Invalid interaction type. [TBAR:e3799] Invalid interaction type. [TBAR:de9af] Invalid interaction type. [TRANSCRIPTION_TRANSLATION:id35fa82f] Invalid interaction type. [TBAR:d52dc] Invalid interaction type. [STIMULATION:a744d] Invalid interaction type. [STIMULATION:id4db933d9] Invalid interaction type. [STIMULATION:fa67c] Invalid interaction type. [STIMULATION:c039d] Invalid interaction type. [Label:efdda] Label cannot be part of reaction. Tranforming to Unknown [HeterodimerAssociationReaction:ed722] Reaction should contain at least 2 reactants. GraphId: ed722 [HeterodimerAssociationReaction:id3cf0d202] Reaction should contain at least 2 reactants. GraphId: id3cf0d202 [ReducedPhysicalStimulationReaction:idd054dc88] Reaction should contain only one reactant and one product. [HeterodimerAssociationReaction:b1a40] Reaction should contain at least 2 reactants. GraphId: b1a40 [HeterodimerAssociationReaction:id3f333171] Reaction should contain at least 2 reactants. GraphId: id3f333171 [Complex:f5e66] Empty element is invalid [Complex:a7a8e] Empty element is invalid

Compartments: comp_0 (size 1); SARS (size 1); DNA corresponding response elements (size 1); default (size 1)

Species
- PLpro (nsp3): symbol species_0; in SARS; initial 0; refseq YP_009725299.1
- d46a8: symbol species_1; in SARS; initial 0
- E: symbol species_2; in SARS; initial 0; UniProt P59637 E. PDB structure for SARS-CoV strain: 6JYT
- 9b: symbol species_3; in SARS; initial 0; UniProt P59636. PDB structure for SARS-CoV strain: 6JYT
- c82e3: symbol species_4; in SARS; initial 0
- NFKB1: symbol species_5; in default; initial 0; Ensembl ENSG00000109320. NFKB not specified
- JAK1: symbol species_6; in default; initial 0; Ensembl ENSG00000162434
- STAT2: symbol species_7; in default; initial 0; Ensembl ENSG00000170581
- 3a: symbol species_8; in SARS; initial 0; UniProt P59632. PDB structure for SARS-CoV strain: 6JYT
- nsp3: symbol species_9; in SARS; initial 0. PDB structure for SARS-CoV strain: 6JYT
- f97b0: symbol species_10; in SARS; initial 0
- OAS3: symbol species_11; in default; initial 0; Ensembl ENSG00000111331
- ISRE [default]: symbol species_12; initial 0
- PLPro: symbol species_13; in SARS; initial 0. PDB structure for SARS-CoV strain: 6JYT
- RIPK1: symbol species_14; in SARS; initial 0; Ensembl ENSG00000137275. RIP1
- f7910: symbol species_15; in SARS; initial 0
- dd322: symbol species_16; in SARS; initial 0
- f5415: symbol species_17; in SARS; initial 0
- DDX58: symbol species_18; in default; initial 0; Ensembl ENSG00000107201. RIG1
- TRAF3: symbol species_19; in SARS; initial 0; Ensembl ENSG00000131323
- TLR7: symbol species_20; in SARS; initial 0; Ensembl ENSG00000196664
- TRAF6: symbol species_21; in SARS; initial 0; Ensembl ENSG00000175104
- NFkB
AP-1: symbol species_22; in DNA corresponding response elements; initial 0
- b8407: symbol species_23; in SARS; initial 0
- INF-I [default]: symbol species_24; initial 0
- 3b: symbol species_25; in SARS; initial 0; UniProt P59633. PDB structure for SARS-CoV strain: 6JYT
- OAS1: symbol species_26; in default; initial 0; Ensembl ENSG00000089127
- JUN: symbol species_27; in default; initial 0; Ensembl ENSG00000177606. NFKB not specified
- MAPK14: symbol species_28; in default; initial 0; Ensembl ENSG00000112062
- CHUK: symbol species_29; in default; initial 0; Ensembl ENSG00000213341. IKKα, IκB kinase α
- MAVS: symbol species_30; in comp_0; initial 0; Ensembl ENSG00000088888
- IRF3: symbol species_31; in SARS; initial 0; Ensembl ENSG00000126456
- IKBKE: symbol species_32; in default; initial 0; Ensembl ENSG00000263528
- IFNAR2: symbol species_33; in default; initial 0; Ensembl ENSG00000159110
- TYK2: symbol species_34; in default; initial 0; Ensembl ENSG00000105397
- S  [SARS]: symbol species_35; initial 0; UniProt 694009. PDB structure for SARS-CoV strain: 6JYT
- INF-I [SARS]: symbol species_36; initial 0
- 4a: symbol species_37; in SARS; initial 0. PDB structure for SARS-CoV strain: 6JYT
- 4b: symbol species_38; in SARS; initial 0. PDB structure for SARS-CoV strain: 6JYT
- PKR: symbol species_39; in default; initial 0; Ensembl ENSG00000055332
- viral
RNA: symbol species_40; in SARS; initial 0
- MAP3K7: symbol species_41; in SARS; initial 0; Ensembl ENSG00000135341. TAK1
- 8ab: symbol species_42; in SARS; initial 0. PDB structure for SARS-CoV strain: 6JYT
- STAT1: symbol species_43; in default; initial 0; Ensembl ENSG00000115415
- IFNAR1: symbol species_44; in default; initial 0; Ensembl ENSG00000142166
- TBK1: symbol species_45; in default; initial 0; Ensembl ENSG00000183735
- fc0ce: symbol species_46; in SARS; initial 0
- NFKBIA: symbol species_47; in default; initial 0; Ensembl ENSG00000100906. IκBα, NF-κB inhibitor alpha
- ISRE [default]: symbol species_48; initial 0
- PAMP: symbol species_49; in default; initial 0. Pathogen-associated molecular pattern
- nsp15: symbol species_50; in SARS; initial 0. PDB structure for SARS-CoV strain: 6JYT
- S  [SARS]: symbol species_51; initial 0. PDB structure for SARS-CoV strain: 6JYT
- 6: symbol species_52; in SARS; initial 0; UniProt P59634. PDB structure for SARS-CoV strain: 6JYT
- FOS: symbol species_53; in default; initial 0; Ensembl ENSG00000170345. NFKB not specified
- INF-I [DNA corresponding response elements]: symbol species_54; initial 0
- IRF9: symbol species_55; in default; initial 0; Ensembl ENSG00000213928
- TICAM1: symbol species_56; in default; initial 0; GeneID 148022. TRIF
- IFIH1: symbol species_57; in default; initial 0; Ensembl ENSG00000115267. MDA5
- 8b: symbol species_58; in SARS; initial 0. PDB structure for SARS-CoV strain: 6JYT
- MYD88: symbol species_59; in default; initial 0; Ensembl ENSG00000172936
- a472c: symbol species_60; in DNA corresponding response elements; initial 0
- IKBKG: symbol species_61; in default; initial 0; Ensembl ENSG00000269335. NEMO
- MAPK8: symbol species_62; in default; initial 0; Ensembl ENSG00000107643
- bc0e3: symbol species_63; in SARS; initial 0
- Innate Immunity: symbol species_64; in SARS; initial 0
- N: symbol species_65; in SARS; initial 0. PDB structure for SARS-CoV strain: 6JYT
- 7a: symbol species_66; in DNA corresponding response elements; initial 0; UniProt P59635. PDB structure for SARS-CoV strain: 6JYT
- ebc96: symbol species_67; in SARS; initial 0
- M: symbol species_68; in SARS; initial 0; UniProt P59596 M. PDB structure for SARS-CoV strain: 6JYT
- ISGs: symbol species_69; in DNA corresponding response elements; initial 0
- IKBKB: symbol species_70; in default; initial 0; Ensembl ENSG00000104365. IKKb, IκB kinase b
- e2203: symbol species_71; in SARS; initial 0
- OAS2: symbol species_72; in default; initial 0; Ensembl ENSG00000111335

Reactions
1. id3cf0d202: INF-I [default] => b8407
2. ff758: E => NFKB1
3. de9af: NFKBIA => NFKB1
4. bc446 (biochemical reaction): ISRE [default] (species_48) => ISGs
   stimulator: d46a8
5. id981e6cb4: 9b => MAVS
6. a4da4: 4b => NFKB1
7. id619b1996 (biochemical reaction): INF-I [DNA corresponding response elements] => INF-I [SARS]
8. c039d: TRAF6 => fc0ce
9. afaf3: 8ab => IRF3
10. id7c297d34: MYD88 => TRAF3
11. d52dc: PLpro (nsp3) => IKBKE
12. a744d: MAP3K7 => e2203
13. aa450 (biochemical reaction): IRF3 => INF-I [DNA corresponding response elements]
14. a5527: 4a => IRF3
15. ba761: PLpro (nsp3) => TRAF6
16. idd054dc88: viral
RNA => f7910
   complete inhibitors: PLPro, M, N
17. de0a5: fc0ce => NFKBIA
18. idfc1498e4: 6 => STAT1
19. a258c: PLPro => NFKB1
20. ff46e: TRAF6 => MAP3K7
21. a4cdc: N => NFKB1
22. id782ae218 (biochemical reaction): INF-I [SARS] => INF-I [default]
23. c6c90: MYD88 => TRAF6
24. c04cc (biochemical reaction): ISGs => c82e3
25. ed722: b8407 => dd322
26. id563444ae: nsp3 => Innate Immunity
27. dabfe (biochemical reaction): ebc96 => INF-I [DNA corresponding response elements]
28. ida2f990b7: f7910 => MAVS
29. dca81: PLpro (nsp3) => TRAF3
30. ef27c: TRAF3 => TBK1
31. id7fbf0e5c: 4a => viral
RNA
32. dff12: 4b => IRF3
33. id8f5bbbe4: RIPK1 => fc0ce
34. e3799: M => CHUK
35. edd33: 3b => IRF3
36. c3ed8: e2203 => ebc96
37. id764393e3: N => IRF3
38. fa67c: bc0e3 => IRF3
39. id6248a0cf: nsp15 => c82e3
40. id4db933d9: TICAM1 => RIPK1
41. da889: 4a => NFKB1
42. a9f45: S  [SARS] (species_35) => NFKB1
43. idb5791c5d: S  [SARS] (species_51) => IRF3
44. id72e167d2: PLpro (nsp3) => IRF3
45. id35fa82f (biochemical reaction): NFKB1 => INF-I [DNA corresponding response elements]
46. id3f333171: PAMP => TLR7
47. fa9c7: 7a => NFKB1
48. b1a40: TLR7 => MYD88
49. ad7f1: 3a => NFKB1
50. id82ecd04c: MAVS => TBK1
51. af7a1 (biochemical reaction): c82e3 => Innate Immunity
52. id38b9357c: dd322 => d46a8
53. e5c9e: 8b => IRF3
54. b9b9b: E => e2203